GEP4 (Phosphatidylglycerophosphatase GEP4, mitochondrial, P38812), Saccharomyces cerevisiae S288c
============================================================

Lipid metabolism enzyme curated in SwissLipids (SLP:000000061). Curated reactions: 1.

- 1,2-diacyl-sn-glycero-3-phospho-(1'-sn-glycerol-3'-phosphate) + H2O => phosphate + 1,2-diacyl-sn-glycero-3-phospho-(1'-sn-glycerol) [RHEA:33752]